MNXR199481: reaction in the MetaNetX namespace

Reaction: an [L-cysteine desulfurase]-L-cysteine + H(+) + sulfite = an [L-cysteine desulfurase]-S-sulfinato-L-cysteine + H2O
Mass and charge balanced.
Compounds:
- an [L-cysteine desulfurase]-L-cysteine (MNXM146528; metacycM:Cysteine-Desulfurase-L-cysteine), C3H5NOS*2, charge 0, SMILES [*]N[C@@H](CS)C([*])=O
- H(+) (MNXM1; mnx:PROTON), H, charge 1, SMILES [H+]
- sulfite (MNXM726339; chebi:17359), O3S, charge -2, SMILES O=S([O-])[O-]
- an [L-cysteine desulfurase]-S-sulfinato-L-cysteine (MNXM1562944; metacycM:L-Cysteine-Desulfurase-S-sulfinato-Cys), C3H4NO3S2*2, charge -1, SMILES [*]N[C@@H](CSS(=O)[O-])C([*])=O
- H2O (WATER; mnx:WATER), H2O, charge 0, SMILES [H]O[H]

The same reaction in each source database:
- MetaCyc RXN-22696: an [L-cysteine desulfurase]-S-sulfinato-L-cysteine + H2O => an [L-cysteine desulfurase]-L-cysteine + sulfite + H+
